BRAF-RAF1-14-3-3 complex

Organism: Homo sapiens

Subunits:
Serine/threonine-protein kinase B-raf (BRAF, UniProt P15056), EC 2.7.11.1. Involved in the transduction of mitogenic signals from the cell membrane to the nucleus. May play a role in the postsynaptic responses of hippocampal neuron
RAF proto-oncogene serine/threonine-protein kinase (RAF1, UniProt P04049), EC 2.7.11.1. Involved in the transduction of mitogenic signals from the cell membrane to the nucleus. Part of the Ras-dependent signaling pathway from receptors to the nucleus. Protects cells from apoptosis mediated by STK3
14-3-3 protein beta/alpha (YWHAB, UniProt P31946). Adapter protein implicated in the regulation of a large spectrum of both general and specialized signaling pathway. Binds to a large number of partners, usually by recognition of a phosphoserine or phosphothreonine motif. Binding generally results in the modulation of the activity of the binding partner. Negative regulator of osteogenesis
14-3-3 protein epsilon (YWHAE, UniProt P62258). Adapter protein implicated in the regulation of a large spectrum of both general and specialized signaling pathways. Binds to a large number of partners, usually by recognition of a phosphoserine or phosphothreonine motif. Binding generally results in the modulation of the activity of the binding partner.
14-3-3 protein gamma (YWHAG, UniProt P61981). Adapter protein implicated in the regulation of a large spectrum of both general and specialized signaling pathway. Binds to a large number of partners, usually by recognition of a phosphoserine or phosphothreonine motif. Binding generally results in the modulation of the activity of the binding partner
14-3-3 protein eta (YWHAH, UniProt Q04917). Adapter protein implicated in the regulation of a large spectrum of both general and specialized signaling pathways. Binds to a large number of partners, usually by recognition of a phosphoserine or phosphothreonine motif. Binding generally results in the modulation of the activity of the binding partner. Negatively regulates the kinase activity of PDPK1.
14-3-3 protein theta (YWHAQ, UniProt P27348). Adapter protein implicated in the regulation of a large spectrum of both general and specialized signaling pathways. Binds to a large number of partners, usually by recognition of a phosphoserine or phosphothreonine motif. Binding generally results in the modulation of the activity of the binding partner. Negatively regulates the kinase activity of PDPK1.